Possible Homo sapiens genes, matched automatically to the figure's text: ADA, KLHL27, IDI1

Caption: Cytosolic and sub-cellular engineering of yeast for isoprenoids biosynthesis. (A) Cytosolic engineering of yeast for isoprenoids biosynthesis. The black font means the native pathway, the blue font means modified pathway, the yellow font means exogenous terpenoids synthase and the green font represents cofactors and ATP. PDH, pyruvate dehydrogenase; Ada, acetaldehyde dehydrogenase; PDC1,5,6, pyruvate carboxy 1,5,6; PFL, pyruvate:formate lyase; Acs1,2, acetyl-CoA synthetase 1,2; Acl, ATP-dependent citrate lyase; TCA, tricarboxylic acid; Rhr2/Hor2, glycerol-3-phosphate phosphatase; Pta, phosphotransacetylase; Mls, malate synthase; Cit2, citrate synthase 2; Xpk, xylulose-5-phosphate phosphoketolase; tHmg1, truncated HMG-CoA reductase 1; SpHmgr, 3-hydroxy-3-methylglutaryl reductase from Silicibacter pomeroyi; NADH-Hmgr, NADH-specific HMG-CoA reductase; Erg10, acetoacetyl-CoA thiolase; Erg13, 3-hydroxy-3-methylglutaryl-CoA (HMG-CoA) synthase; Erg8, phosphomevalonate kinase; Erg12, mevalonate kinase; Erg19, mevalonate diphosphate decarboxylase; Idi1, dimethylallyl diphosphate isomerase; Erg20, farnesyl diphosphate synthase; Tps, terpene synthase; Bts1, geranylgeranyl diphosphate synthase; PaGgpps, geranylgeranyl diphosphate synthase from Phomopsis amygdali; SaGgpps, geranylgeranyl diphosphate synthase from Sulfolobus acidocaldarius; Erg9, squalene synthase; PPP, pentose phosphate pathway; S7P, sedoheptulose-7-phosphate; R5P, ribose-5-phosphate; GAP, glyceraldehyde-phosphate; X5P, xylulose-5-phosphate; HMG-CoA, 3-hydroxy-3-methylglutaryl-coenzyme A; IPP, isopentenyl diphosphate; DMAPP, dimethylallyl diphosphate; GPP, geranyl diphosphate; FPP, farnesyl diphosphate; GGPP, geranylgeranyl diphosphate; NADPH, nicotinamide adenine dinucleotide phosphate; NADH, nicotinamide adenine dinucleotide; ATP, adenosine triphosphate; TCA cycle, tricarboxylic acid cycle; GYC cycle, glyoxylate cycle. (B) Sub-cellular engineering of yeast for isoprenoids biosynthesis. Two examples of isoprenoids synthesized in sub-compartments: dual engineering of cytosol and mitochondria for isoprene biosynthesis, and dual harnessing cytosol and peroxisomes for squalene production. Isps, isoprene synthase; Idp2, isocitrate dehydrogenase 2; Idp3, isocitrate dehydrogenase 3; Ant1, peroxisomal adenine nucleotide transporter; FAs, fatty acids; MVA, mevalonate; OAA, oxaloacetate.
Paper: Harnessing sub-organelle metabolism for biosynthesis of isoprenoids in yeast. Xuan Cao, et al. Synth Syst Biotechnol. 2020 Sep;5(3):179-186. PMC7332497, F3
Pathway figure: Cytosolic and sub-cellular engineering of yeast for isoprenoids biosynthesis
